Organism: Homo sapiens
Source: PhosphoSitePlus regulatory sites

Modified sites with a known effect (12):
- R554 methylation: VIWKQKPrYEIRWRV | function: protein stabilization; molecular association, regulation | protein binding: CBL (disrupted) | PMID 30057274
- Y555 phosphorylation: IWKQKPRyEIRWRVI | function: molecular association, regulation | protein binding: CBL (induced) | PMID 30057274
- Y572 phosphorylation: ISPDGHEyIYVDPMQ | function: molecular association, regulation | protein binding: Src (induced) | PMID 9454734
- Y574 phosphorylation: PDGHEYIyVDPMQLP | function: molecular association, regulation | protein binding: Src (induced) | PMID 9454734
- Y720 phosphorylation: ADESTRSyVILSFEN | domain PK_Tyr_Ser-Thr | function: molecular association, regulation | protein binding: SHP-2 (induced) | note: Grb2 binds to the PDGFRalpha indirectly via tyrosine-phosphorylated SHP-2. | PMID 11818394; 11896619; 8943348
- Y731 phosphorylation: SFENNGDyMDMKQAD | domain PK_Tyr_Ser-Thr | function: molecular association, regulation | protein binding: PIK3R1 (induced) | PMID 11818394
- Y742 phosphorylation: KQADTTQyVPMLERK | domain PK_Tyr_Ser-Thr | function: molecular association, regulation | protein binding: PIK3R1 (induced) | PMID 11818394
- Y754 phosphorylation: ERKEVSKySDIQRSL | domain PK_Tyr_Ser-Thr | function: molecular association, regulation | protein binding: SHP-2 (induced) | note: a 134kDa and a 70kDa protein | PMID 11896619; 7523122
- Y762 phosphorylation: SDIQRSLyDRPASYK | domain PK_Tyr_Ser-Thr | function: molecular association, regulation; phosphorylation; enzymatic activity, induced | process: signaling pathway regulation | protein binding: CRKL (induced); CDK6 (induced) | note: induces AKT phosphorylation and signaling | PMID 33626330; 9546424
- Y849 phosphorylation: DIMHDSNyVSKGSTF | domain PK_Tyr_Ser-Thr | function: phosphorylation; enzymatic activity, induced | process: cell differentiation, inhibited; carcinogenesis, induced; cell motility, induced; cell growth, induced; signaling pathway regulation | note: regulates the phosphorylation of DUSP1/p38MAPK and inhibits cell differentiation through the DUSP1/p38MAPK pathway | PMID 33626330; 34858182; 35393545
- Y988 phosphorylation: RVDSDNAyIGVTYKN | function: molecular association, regulation | protein binding: PLCG1 (induced) | PMID 7535778
- Y1018 phosphorylation: RLSADSGyIIPLPDI | function: molecular association, regulation | protein binding: PLCG1 (induced) | PMID 11818394; 7535778

Protein: PDGFRA (platelet derived growth factor receptor alpha)
Protein type: EC 2.7.10.1; KINASE; Kinase, protein; Membrane protein, integral; Oncoprotein; Protein kinase, TK; Protein kinase, tyrosine (receptor)
UniProt: P16234
